Organism: Homo sapiens
Source: DisGeNet, disease

Members (144):
- ACHE, ACY1, AHNAK, AKAP13, ALAD, ALDH1A1, ALK, ANXA4, AP5M1, APAF1, APRT, ARID1A, ASB15, ATM, BAP1, BCHE, BIRC5, BIRC7, BMPR1A, BRD3, BTG3, CAPG, CARD11, CASP2, CDK15, CILK1, CNN2, CPQ, CRABP1, CRADD, CRYAB, CSMD3, CTSB, CTSD, CUL7, DAPK1, DCLK3, DNHD1, EEF2, ELOC, EPAS1, ERBB2, ERN1, FAAH2, FAM111B, FLCN, FLT1, FLT4, FMN2, FPGT
- GJB1, GRB7, GSTM1, GSTP1, GSTT1, HARS1, HNF1A, HNF1B, HSPA9, HSPB1, HSPD1, IFNA2, IL13, IL4R, IL6, IL6R, KCNMA1, KDM5C, KDM6A, KDR, KEAP1, KRT32, KRT7, KRT8, L1CAM, LDHB, LMAN2L, LRP1B, LRRK2, M6PR, MAPK8, MERTK, MET, MITF, MLLT10, MSGN1, MTOR, MUC4, MYO3A, NAV3, NDRG1, NF2, NLRP12, OGG1, OR4C13, PAK1, PBRM1, PDHB, PDXDC1, PEBP1
- PGK1, PIDD1, PIK3CA, PNKD, POMC, PRAME, PRCC, PTEN, PTGS2, PVALB, RELA, RIOK2, RNF139, ROR1, RPL14, RYR1, SCARB1, SETD2, SFRP2, SHANK1, SLC2A1, SLC49A4, SLC5A3, SOD2, SPTBN4, SYNE2, TAGLN2, TEK, TET2, TFE3, TGM2, TMEM127, TNFSF10, TP53, TSC1, TSC2, UNC5C, VHL, VMO1, WNK3, YIPF3, ZNF536, ZNF765, ZNF804A

Category: Conventional (Clear Cell) Renal Cell Carcinoma